3-O-[Rib-ol-P-Rib-ol-P-3-beta-D-GalNAc-(1->3)-beta-D-GlcNAc-(1->4)-(O-6-P-alpha-D-Man)]-Thr-[protein] (cpd42817) in ModelSEED biochemistry

Formed in:
- CDP-ribitol + 3-O-[Rib-ol-P-3-beta-D-GalNAc-(1->3)-beta-D-GlcNAc-(1->4)-(O-6-P-alpha-D-Man)]-Thr-[protein] <=> CMP + H+ + 3-O-[Rib-ol-P-Rib-ol-P-3-beta-D-GalNAc-(1->3)-beta-D-GlcNAc-(1->4)-(O-6-P-alpha-D-Man)]-Thr-[protein] (rxn51080)
Consumed in:
- UDP-xylose + 3-O-[Rib-ol-P-Rib-ol-P-3-beta-D-GalNAc-(1->3)-beta-D-GlcNAc-(1->4)-(O-6-P-alpha-D-Man)]-Thr-[protein] <=> UDP + H+ + 3-O-[beta-D-Xyl-(1->4)-Rib-ol-P-Rib-ol-P-3-beta-D-GalNAc-(1->3)-beta-D-GlcNAc-(1->4)-(O-6-P-alpha-D-Man)]-Thr-[protein] (rxn54365)